bis(tungstenpterin) cofactor biosynthesis (MetaCyc pathway; reactions matched in BKMS-react)

1. ATP + H2Dtpp-mP = diphosphate + H2Dtpp-mADP
   enzyme: molybdopterin adenylyltransferase (EC 2.7.7.75) [Homo sapiens GPHN; Mus musculus Gphn; Escherichia coli K-12 mog; Arabidopsis thaliana CNX1]
   note: natural substrates, nucleotide
   ids: MetaCyc RXN-8344; BRENDA BR49475
2. ATP + H2O + tungstate/out = ADP + phosphate + tungstate/in
   enzyme: ABC-type tungstate transporter (EC 7.3.2.6)
   note: natural substrates
   ids: MetaCyc TRANS-RXN-242B; BRENDA BS413286
3. WO2-molybdopterin cofactor + molybdopterin + H+ = bis(tungstenpterin) cofactor + H2O
   enzyme:  (EC 2.10.1.M1)
   note: natural substrates, protein
   ids: MetaCyc RXN-21296
4. molybdopterin adenine dinucleotide + tungstate + H+ = WO2-molybdopterin cofactor + AMP + H2O
   enzyme:  (EC 2.10.1.M2)
   note: natural substrates, nucleotide, protein
   ids: MetaCyc RXN-21297
Gene names in square brackets are Swiss-Prot proteins with that EC number.